L-lysyl-[alpha-tubulin] (cpd42129) in ModelSEED biochemistry

Formed in:
- H2O + N(6)-acetyl-L-lysyl-[alpha-tubulin] <=> Acetate + L-lysyl-[alpha-tubulin] (rxn49419)
Consumed in:
- Acetyl-CoA + L-lysyl-[alpha-tubulin] <=> CoA + H+ + N(6)-acetyl-L-lysyl-[alpha-tubulin] (rxn48974)